2'-Chloro-4-biphenylol
KEGG compound C15202

[Properties]
Formula: C12H9ClO
Exact mass: 204.0342
Mol weight: 204.6523

[Cross-references]
PubChem: 17396199
ChEBI: 79717
NIKKAJI: J914.404H
